Organism: Escherichia coli K-12
EC: 2.3.1.41
Copies in the complex: 2

Function
Involved in catalytic activity. Catalyzes the condensation reaction of fatty acid synthesis by the addition to an acyl acceptor of two carbons from malonyl-ACP. Specific for elongation from C-10 to unsaturated C-16 and C-18 fatty acids.

Reactions catalysed
cis-Δ3-decenoyl-ACP + Hydrogen Ion + a malonyl-[acp] => Carbon dioxide + a holo-[acyl-carrier protein] + 3-oxo-cis-Δ5-dodecenoyl-[acp] 
cis-Δ5-dodecenoyl-[acp]  + Hydrogen Ion + a malonyl-[acp] => a 3-oxo-cis-Δ7-tetradecenoyl-[acp]  + a holo-[acyl-carrier protein] + Carbon dioxide
 trans-Δ3-cis-Δ7-tetradecenoyl-[acp] + Hydrogen Ion + NADH => NAD + cis-Δ7-tetradecenoyl-[acp] 
cis-Δ7-tetradecenoyl-[acp]  + Hydrogen Ion + a malonyl-[acp] => Carbon dioxide + a holo-[acyl-carrier protein] + 3-oxo-cis-Δ9-hexadecenoyl-[acp] 
2,3,4-saturated fatty acyl-[acp]  + a malonyl-[acp] + Hydrogen Ion => Carbon dioxide + a holo-[acyl-carrier protein] + 3-Oxoacyl-[acyl-carrier protein]
butyryl-[acp]  + Hydrogen Ion + a malonyl-[acp] => a holo-[acyl-carrier protein] + Carbon dioxide + 3-oxo-hexanoyl-[acp] 
hexanoyl-[acyl-carrier-protein]  + Hydrogen Ion + a malonyl-[acp] => a holo-[acyl-carrier protein] + Carbon dioxide + 3-oxo-octanoyl-[acp] 
Octanoyl-[acyl-carrier protein]  + Hydrogen Ion + a malonyl-[acp] => a holo-[acyl-carrier protein] + 3-oxo-decanoyl-[acp]  + Carbon dioxide
decanoyl-[acp]  + a malonyl-[acp] => a holo-[acyl-carrier protein] + Carbon dioxide + 3-oxo-dodecanoyl-[acp] 
dodecanoyl-[acp]  + Hydrogen Ion + a malonyl-[acp] => a holo-[acyl-carrier protein] + Carbon dioxide + 3-oxo-myristoyl-[acp] 
 trans tetradec-2-enoyl-[acp] + Hydrogen Ion + NADH => NAD +  myristoyl-[acp]
 myristoyl-[acp] + Hydrogen Ion + a malonyl-[acp] => a holo-[acyl-carrier protein] + Carbon dioxide + 3-oxo-palmitoyl-[acp] 
a malonyl-[acp] + Hydrogen Ion => Carbon dioxide + an acetyl-[acp]
a malonyl-[acp] + Hydrogen Ion + an acetyl-[acp] => Carbon dioxide + a holo-[acyl-carrier protein] + acetoacetyl-[acp]

Enzyme or complex: KASI (3-oxoacyl-[acyl-carrier-protein] synthase 1, fabB, UniProt P0A953)